Organism: Caenorhabditis elegans
Source: miRTarBase
Content: experimentally tested microRNA to target interactions; genes are those of the organism named

Repressed targets with strong evidence (3):
- hbl-1 (C2H2-type domain-containing protein;Hunchback-like protein): GFP reporter assay; GFP reporter assay, Other; PMID 12737800, 12737799
- lin-28 (Protein lin-28): GFP reporter assay (site UUGCACUCUCAGGGA); GFP reporter assay; GFP reporter assay, Other, Next Generation Sequencing (NGS), Western blot, HITS-CLIP; PMID 9258777, 9054503, 22855835, 24857550
- lin-14 (Protein lin-14): Immunofluorescence, LacZ reporter assay; Immunofluorescence, LacZ reporter assay, qRT-PCR, Western blot, Northern blot, Other, Next Generation Sequencing (NGS); PMID 8252622, 19155321, 22855835

microRNA: cel-lin-4-5p
